Organism: Paraburkholderia phymatum (strain DSM 17167 / CIP 108236 / LMG 21445 / STM815) (Burkholderia phymatum)

Sub-pathway: L-isoleucine from 2-oxobutanoate
Step 2 of 4: Ketol-acid reductoisomerase (NADP(+)), gene ilvC (Bphy_2020), UniProt B2JDN9, EC 1.1.1.86
  (2R)-2,3-dihydroxy-3-methylbutanoate + NADP(+) = (2S)-2-acetolactate + NADPH + H(+) [RHEA:22068]
  (2R,3R)-2,3-dihydroxy-3-methylpentanoate + NADP(+) = (S)-2-ethyl-2-hydroxy-3-oxobutanoate + NADPH + H(+) [RHEA:13493]
  Cofactors: Mg(2+)
  Function: Involved in the biosynthesis of branched-chain amino acids (BCAA). Catalyzes an alkyl-migration followed by a ketol-acid reduction of (S)-2-acetolactate (S2AL) to yield (R)-2,3-dihydroxy-isovalerate. In the isomerase reaction, S2AL is rearranged via a Mg-dependent methyl migration to produce 3-hydroxy-3-methyl-2-ketobutyrate (HMKB). In the reductase reaction, this 2-ketoacid undergoes a metal-dependent reduction by NADPH to yield (R)-2,3-dihydroxy-isovalerate.
  Evidence for the pathway: by sequence model

Pathway: L-isoleucine biosynthesis (amino-acid biosynthesis) in Paraburkholderia phymatum (strain DSM 17167 / CIP 108236 / LMG 21445 / STM815) (Burkholderia phymatum).
